# TyrR regulon

Organism: Haemophilus somnus 2336
Source: RegPrecise 3
Regulator type: Transcription factor
Regulation mode: activator (repressor)
Size: 2 genes in 2 operons
Method: comparative genomics reconstruction; positions are relative to the first gene's start codon

Regulated operons:
Operon tyrP
  Sites: ATGTAAACATAATATTACAT at -99 (score 5.7); TTGTAAAAATAAAATTACAC at -78 (score 5.7)
  tyrP (HSM_1247): Tyrosine-specific transport protein
Operon tyrA
  Sites: TTGTAAGTTATTTTTTACAA at -57 (score 5); TTGTAATAATAAATGTACAA at -34 (score 5.7)
  tyrA (HSM_1080): Chorismate mutase I (EC 5.4.99.5) / Cyclohexadienyl dehydrogenase (EC 1.3.1.12)(EC 1.3.1.43)

Biological process: Aromatic amino acid metabolism
Effector: Tyrosine; Phenylalanine
Regulator family: TyrR
Regulator locus tag: HSM_1076
Regulog: TyrR - Pasteurellales
